Cytochrome P450 1A2 (CYP1A2, UniProt P05177)

Organism: Homo sapiens
EC: 1.14.14.1

Function
Cytochromes P450 are a group of heme-thiolate monooxygenases. In liver microsomes, this enzyme is involved in an NADPH-dependent electron transport pathway. It oxidizes a variety of structurally unrelated compounds, including steroids, fatty acids, and xenobiotics. Most active in catalyzing 2-hydroxylation. Caffeine is metabolized primarily by cytochrome CYP1A2 in the liver through an initial N3-demethylation. Also acts in the metabolism of aflatoxin B1 and acetaminophen. Participates in the bioactivation of carcinogenic aromatic and heterocyclic amines. Catalizes the N-hydroxylation of heterocyclic amines and the O-deethylation of phenacetin.

Reactions catalysed
Acetaminophen + NAD => NAPQI + NADH